Reaction: N-acetyl-D-galactosamine + Globoside = N-Acetyl-D-galactosaminyl-N-Acetyl-D-galactosaminyl-1,3-D- galactosyl-1,4-D-galactosyl-1,4-D-glucosylceramide + H2O
Not balanced or not checked.
Compounds:
- N-acetyl-D-galactosamine (MNXM1105933; chebi:28037), C8H15NO6, charge 0, SMILES CC(=O)N[C@H]1C(O)O[C@H](CO)[C@H](O)[C@@H]1O
- Globoside (MNXM736487; sabiorkM:6519), C45H79N2O23*, charge 0, SMILES [*]C(=O)NC(COC1OC(CO)C(OC2OC(CO)C(OC3OC(CO)C(O)C(OC4OC(CO)C(O)C(O)C4NC(C)=O)C3O)C(O)C2O)C(O)C1O)C(O)C=CCCCCCCCCCCCCC
- N-Acetyl-D-galactosaminyl-N-Acetyl-D-galactosaminyl-1,3-D- galactosyl-1,4-D-galactosyl-1,4-D-glucosylceramide (MNXM734240; sabiorkM:7682), C53H92N3O28*, charge 0, SMILES [*]C(=O)NC(COC1OC(CO)C(OC2OC(CO)C(OC3OC(CO)C(O)C(OC4OC(CO)C(OC5OC(CO)C(O)C(O)C5NC(C)=O)C(O)C4NC(C)=O)C3O)C(O)C2O)C(O)C1O)C(O)C=CCCCCCCCCCCCCC
- H2O (WATER; mnx:WATER), H2O, charge 0, SMILES [H]O[H]

The same reaction in each source database:
- SABIO-RK: N-Acetylgalactosamine + Globoside = H2O + N-Acetyl-D-galactosaminyl-N-Acetyl-D-galactosaminyl-1,3-D- galactosyl-1,4-D-galactosyl-1,4-D-glucosylceramide

Names: alpha-N-acetylgalactosaminidase
EC numbers: 3.2.1.49 (alpha-N-acetylgalactosaminidase)
Source identifiers: SABIO-RK 3901
MetaNetX MNXR148584
